MNXR198203: R06048

Reaction: UDP (MNXM1102128) + H(+) (MNXM1) + indican (MNXM4620) = UDP-alpha-D-glucose (MNXM1364019) + indolin-3-one (MNXM1368772)
Mass and charge balanced.
EC numbers: 2.4.1.220 (indoxyl-UDPG glucosyltransferase)

The same reaction in each source database:
- ModelSEED rxn04131 (R06048; UDP-glucose:indoxyl 3-O-beta-D-glucosyltransferase; indoxyl-UDPG glucosyltransferase; indoxyl-UDPG-glucosyltransferase): UDP-glucose + Indoxyl = UDP + Indican
- ModelSEED rxn17569 (indoxyl-UDPG glucosyltransferase; 2.4.1.220-RXN.c; UDP-glucose:indoxyl 3-O-beta-D-glucosyltransferase; indoxyl-UDPG-glucosyltransferase): Indoxyl + UDP-GLUCOSE = UDP + Indican
